utxl2 (ZFIN:ZDB-GENE-071029-1)
GO-CAM causal activity model. Organism: Danio rerio.

Annotated activities:
- ZDB-GENE-071029-1 acts causally upstream of or within anterior/posterior pattern specification [PMID 17851529]